A compound

## Properties
  Formula: C15H14O6
  Exact mass: 290.0790
  Mol weight: 290.27

The compound described above: 2,8-Dihydroxy-3,4,7-trimethoxydibenzofuran
KEGG compound C08742

## Cross-references
  CAS: 167278-42-4
  PubChem: 10935
  KNApSAcK: C00002396
  NIKKAJI: J672.711E
